MNXR154036: Oxidation of midazolam to 4-OH-midazolam in hepatocytes

Reaction: 4-hydroxymidazolam (MNXM151195) + NADP(+) (MNXM5) + H2O (WATER) = H(+) (MNXM1) + midazolam (MNXM62123) + O2 (MNXM735438) + NADPH (MNXM738702)
Mass and charge balanced.
Compounds:
- 4-hydroxymidazolam (MNXM151195; chebi:145331), C18H13ClFN3O, charge 0, SMILES CC1=NC=C2C(O)N=C(C3=CC=CC=C3F)C3=C(C=CC(Cl)=C3)N21
- NADP(+) (MNXM5; chebi:58349), C21H25N7O17P3, charge -3, SMILES NC(=O)C1=CC=C[N+]([C@@H]2O[C@H](COP(=O)([O-])OP(=O)([O-])OC[C@H]3O[C@@H](N4C=NC5=C4N=CN=C5N)[C@H](OP(=O)([O-])[O-])[C@@H]3O)[C@@H](O)[C@H]2O)=C1
- H2O (WATER; mnx:WATER), H2O, charge 0, SMILES [H]O[H]
- H(+) (MNXM1; mnx:PROTON), H, charge 1, SMILES [H+]
- midazolam (MNXM62123; chebi:6931), C18H13ClFN3, charge 0, SMILES CC1=NC=C2CN=C(C3=CC=CC=C3F)C3=C(C=CC(Cl)=C3)N21
- O2 (MNXM735438; chebi:15379), O2, charge 0, SMILES O=O
- NADPH (MNXM738702; chebi:57783), C21H26N7O17P3, charge -4, SMILES NC(=O)C1=CN([C@@H]2O[C@H](COP(=O)([O-])OP(=O)([O-])OC[C@H]3O[C@@H](N4C=NC5=C4N=CN=C5N)[C@H](OP(=O)([O-])[O-])[C@@H]3O)[C@@H](O)[C@H]2O)C=CC1

The same reaction in each source database:
- BiGG 4OHMDZhr (Oxidation of midazolam to 4-OH-midazolam in hepatocytes): H2O H2O + Nicotinamide adenine dinucleotide phosphate + 4-OH-midazolam = H+ + Nicotinamide adenine dinucleotide phosphate - reduced + O2 O2 + Midazolam
- VMH 4OHMDZhr: O2 + h + Nicotinamide adenine dinucleotide phosphate - reduced + Midazolam => Water + Nicotinamide adenine dinucleotide phosphate + 4-OH-midazolam
